# Cystic fibrosis transmembrane conductance regulator (gene CFTR, UniProt P35071, BMDBP00138, locus 4q23-q25)

Organism: Bos taurus
Type: enzyme
EC: 5.6.1.6
General function: Defense mechanisms
Specific function: Epithelial ion channel that plays an important role in the regulation of epithelial ion and water transport and fluid homeostasis. Mediates the transport of chloride ions across the cell membrane (By similarity). Channel activity is coupled to ATP hydrolysis. The ion channel is also permeable to HCO(3-); selectivity depends on the extracellular chloride concentration. Exerts its function also by modulating the activity of other ion channels and transporters. Contributes to the regulation of the pH and the ion content of the epithelial fluid layer. Modulates the activity of the epithelial sodium channel (ENaC) complex, in part by regulating the cell surface expression of the ENaC complex. May regulate bicarbonate secretion and salvage in epithelial cells by regulating the transporter SLC4A7. Can inhibit the chloride channel activity of ANO1 (By similarity). Plays a role in the chloride and bicarbonate homeostasis during sperm epididymal maturation and capacitation (By similarity).

## Associated metabolites
Chlorine; Hydrogen carbonate; ADP; Phosphate